Pathway figure: Schematic representation of the signalling effects of xylose on a the background strain line, and b on the ira2∆isu1∆ double deletion
Paper: Exploring the xylose paradox in Saccharomyces cerevisiae through in vivo sugar signalomics of targeted deletants. Karen O. Osiro, et al. Microb Cell Fact. 2019;18:88. PMC6532234, F6

Caption: Schematic representation of the signalling effects of xylose on a the background strain line, and b on the ira2∆isu1∆ double deletion. High xylose concentrations resulted in a low glucose-signal in all the biosensors in the background strain (a), but this was not the case for ira2∆isu1∆ (b). Solid arrows: reactions/transport; dashed arrows: induction (arrowhead) or repression (hammerhead). a was adapted from our previous work []. HXT1 belongs to the Snf3p/Rgt2p pathway, SUC2 to the SNF1/Mig1p pathway and TPS1 to the cAMP/PKA pathway (Fig. )
